Curated chemical-gene interactions, Comparative Toxicogenomics Database (part 75 of 110)
Organism: Homo sapiens

- [NOG protein co-treated with Panobinostat co-treated with the compound co-treated with 4-(5-benzo(1,3)dioxol-5-yl-4-pyridin-2-yl-1H-imidazol-2-yl)benzamide] results in increased expression of PRODH mRNA (PMID 27188386)
- [NOG protein co-treated with Panobinostat co-treated with the compound co-treated with 4-(5-benzo(1,3)dioxol-5-yl-4-pyridin-2-yl-1H-imidazol-2-yl)benzamide] results in increased expression of PRR15 mRNA (PMID 27188386)
- [NOG protein co-treated with Panobinostat co-treated with the compound co-treated with 4-(5-benzo(1,3)dioxol-5-yl-4-pyridin-2-yl-1H-imidazol-2-yl)benzamide] results in increased expression of PRR16 mRNA (PMID 27188386)
- [NOG protein co-treated with Panobinostat co-treated with the compound co-treated with 4-(5-benzo(1,3)dioxol-5-yl-4-pyridin-2-yl-1H-imidazol-2-yl)benzamide] results in increased expression of PRRG1 mRNA (PMID 27188386)
- [NOG protein co-treated with Panobinostat co-treated with the compound co-treated with 4-(5-benzo(1,3)dioxol-5-yl-4-pyridin-2-yl-1H-imidazol-2-yl)benzamide] results in increased expression of PRRX1 mRNA (PMID 27188386)
- [NOG protein co-treated with Panobinostat co-treated with the compound co-treated with 4-(5-benzo(1,3)dioxol-5-yl-4-pyridin-2-yl-1H-imidazol-2-yl)benzamide] results in increased expression of PRSS12 mRNA (PMID 27188386)
- [NOG protein co-treated with Panobinostat co-treated with the compound co-treated with 4-(5-benzo(1,3)dioxol-5-yl-4-pyridin-2-yl-1H-imidazol-2-yl)benzamide] results in increased expression of PRSS8 mRNA (PMID 27188386)
- [NOG protein co-treated with Panobinostat co-treated with the compound co-treated with 4-(5-benzo(1,3)dioxol-5-yl-4-pyridin-2-yl-1H-imidazol-2-yl)benzamide] results in increased expression of PTCHD1 mRNA (PMID 27188386)
- [NOG protein co-treated with Panobinostat co-treated with the compound co-treated with 4-(5-benzo(1,3)dioxol-5-yl-4-pyridin-2-yl-1H-imidazol-2-yl)benzamide] results in increased expression of PWWP2B mRNA (PMID 27188386)
- [NOG protein co-treated with Panobinostat co-treated with the compound co-treated with 4-(5-benzo(1,3)dioxol-5-yl-4-pyridin-2-yl-1H-imidazol-2-yl)benzamide] results in increased expression of PXDC1 mRNA (PMID 27188386)
- [NOG protein co-treated with Panobinostat co-treated with the compound co-treated with 4-(5-benzo(1,3)dioxol-5-yl-4-pyridin-2-yl-1H-imidazol-2-yl)benzamide] results in increased expression of PYCARD mRNA (PMID 27188386)
- [NOG protein co-treated with Panobinostat co-treated with the compound co-treated with 4-(5-benzo(1,3)dioxol-5-yl-4-pyridin-2-yl-1H-imidazol-2-yl)benzamide] results in increased expression of RAB11FIP4 mRNA (PMID 27188386)
- [NOG protein co-treated with Panobinostat co-treated with the compound co-treated with 4-(5-benzo(1,3)dioxol-5-yl-4-pyridin-2-yl-1H-imidazol-2-yl)benzamide] results in increased expression of RAB17 mRNA (PMID 27188386)
- [NOG protein co-treated with Panobinostat co-treated with the compound co-treated with 4-(5-benzo(1,3)dioxol-5-yl-4-pyridin-2-yl-1H-imidazol-2-yl)benzamide] results in increased expression of RAB20 mRNA (PMID 27188386)
- [NOG protein co-treated with Panobinostat co-treated with the compound co-treated with 4-(5-benzo(1,3)dioxol-5-yl-4-pyridin-2-yl-1H-imidazol-2-yl)benzamide] results in increased expression of RAB31 mRNA (PMID 27188386)
- [NOG protein co-treated with Panobinostat co-treated with the compound co-treated with 4-(5-benzo(1,3)dioxol-5-yl-4-pyridin-2-yl-1H-imidazol-2-yl)benzamide] results in increased expression of RAB3C mRNA (PMID 27188386)
- [NOG protein co-treated with Panobinostat co-treated with the compound co-treated with 4-(5-benzo(1,3)dioxol-5-yl-4-pyridin-2-yl-1H-imidazol-2-yl)benzamide] results in increased expression of RAB7B mRNA (PMID 27188386)
- [NOG protein co-treated with Panobinostat co-treated with the compound co-treated with 4-(5-benzo(1,3)dioxol-5-yl-4-pyridin-2-yl-1H-imidazol-2-yl)benzamide] results in increased expression of RABGAP1L mRNA (PMID 27188386)
- [NOG protein co-treated with Panobinostat co-treated with the compound co-treated with 4-(5-benzo(1,3)dioxol-5-yl-4-pyridin-2-yl-1H-imidazol-2-yl)benzamide] results in increased expression of RAC2 mRNA (PMID 27188386)
- [NOG protein co-treated with Panobinostat co-treated with the compound co-treated with 4-(5-benzo(1,3)dioxol-5-yl-4-pyridin-2-yl-1H-imidazol-2-yl)benzamide] results in increased expression of RARB mRNA (PMID 27188386)
- [NOG protein co-treated with Panobinostat co-treated with the compound co-treated with 4-(5-benzo(1,3)dioxol-5-yl-4-pyridin-2-yl-1H-imidazol-2-yl)benzamide] results in increased expression of RARRES2 mRNA (PMID 27188386)
- [NOG protein co-treated with Panobinostat co-treated with the compound co-treated with 4-(5-benzo(1,3)dioxol-5-yl-4-pyridin-2-yl-1H-imidazol-2-yl)benzamide] results in increased expression of RASEF mRNA (PMID 27188386)
- [NOG protein co-treated with Panobinostat co-treated with the compound co-treated with 4-(5-benzo(1,3)dioxol-5-yl-4-pyridin-2-yl-1H-imidazol-2-yl)benzamide] results in increased expression of RASGRP2 mRNA (PMID 27188386)
- [NOG protein co-treated with Panobinostat co-treated with the compound co-treated with 4-(5-benzo(1,3)dioxol-5-yl-4-pyridin-2-yl-1H-imidazol-2-yl)benzamide] results in increased expression of RASSF6 mRNA (PMID 27188386)
- [NOG protein co-treated with Panobinostat co-treated with the compound co-treated with 4-(5-benzo(1,3)dioxol-5-yl-4-pyridin-2-yl-1H-imidazol-2-yl)benzamide] results in increased expression of RBFOX1 mRNA (PMID 27188386)
- [NOG protein co-treated with Panobinostat co-treated with the compound co-treated with 4-(5-benzo(1,3)dioxol-5-yl-4-pyridin-2-yl-1H-imidazol-2-yl)benzamide] results in increased expression of RBM43 mRNA (PMID 27188386)
- [NOG protein co-treated with Panobinostat co-treated with the compound co-treated with 4-(5-benzo(1,3)dioxol-5-yl-4-pyridin-2-yl-1H-imidazol-2-yl)benzamide] results in increased expression of RBM47 mRNA (PMID 27188386)
- [NOG protein co-treated with Panobinostat co-treated with the compound co-treated with 4-(5-benzo(1,3)dioxol-5-yl-4-pyridin-2-yl-1H-imidazol-2-yl)benzamide] results in increased expression of RBMS3 mRNA (PMID 27188386)
- [NOG protein co-treated with Panobinostat co-treated with the compound co-treated with 4-(5-benzo(1,3)dioxol-5-yl-4-pyridin-2-yl-1H-imidazol-2-yl)benzamide] results in increased expression of RBP1 mRNA (PMID 27188386)
- [NOG protein co-treated with Panobinostat co-treated with the compound co-treated with 4-(5-benzo(1,3)dioxol-5-yl-4-pyridin-2-yl-1H-imidazol-2-yl)benzamide] results in increased expression of RBPMS2 mRNA (PMID 27188386)
- [NOG protein co-treated with Panobinostat co-treated with the compound co-treated with 4-(5-benzo(1,3)dioxol-5-yl-4-pyridin-2-yl-1H-imidazol-2-yl)benzamide] results in increased expression of RCAN1 mRNA (PMID 27188386)
- [NOG protein co-treated with Panobinostat co-treated with the compound co-treated with 4-(5-benzo(1,3)dioxol-5-yl-4-pyridin-2-yl-1H-imidazol-2-yl)benzamide] results in increased expression of RELN mRNA (PMID 27188386)
- [NOG protein co-treated with Panobinostat co-treated with the compound co-treated with 4-(5-benzo(1,3)dioxol-5-yl-4-pyridin-2-yl-1H-imidazol-2-yl)benzamide] results in increased expression of REST mRNA (PMID 27188386)
- [NOG protein co-treated with Panobinostat co-treated with the compound co-treated with 4-(5-benzo(1,3)dioxol-5-yl-4-pyridin-2-yl-1H-imidazol-2-yl)benzamide] results in increased expression of RFTN2 mRNA (PMID 27188386)
- [NOG protein co-treated with Panobinostat co-treated with the compound co-treated with 4-(5-benzo(1,3)dioxol-5-yl-4-pyridin-2-yl-1H-imidazol-2-yl)benzamide] results in increased expression of RFX4 mRNA (PMID 27188386)
- [NOG protein co-treated with Panobinostat co-treated with the compound co-treated with 4-(5-benzo(1,3)dioxol-5-yl-4-pyridin-2-yl-1H-imidazol-2-yl)benzamide] results in increased expression of RGS5 mRNA (PMID 27188386)
- [NOG protein co-treated with Panobinostat co-treated with the compound co-treated with 4-(5-benzo(1,3)dioxol-5-yl-4-pyridin-2-yl-1H-imidazol-2-yl)benzamide] results in increased expression of RHOB mRNA (PMID 27188386)
- [NOG protein co-treated with Panobinostat co-treated with the compound co-treated with 4-(5-benzo(1,3)dioxol-5-yl-4-pyridin-2-yl-1H-imidazol-2-yl)benzamide] results in increased expression of RHOBTB3 mRNA (PMID 27188386)
- [NOG protein co-treated with Panobinostat co-treated with the compound co-treated with 4-(5-benzo(1,3)dioxol-5-yl-4-pyridin-2-yl-1H-imidazol-2-yl)benzamide] results in increased expression of RIMS1 mRNA (PMID 27188386)
- [NOG protein co-treated with Panobinostat co-treated with the compound co-treated with 4-(5-benzo(1,3)dioxol-5-yl-4-pyridin-2-yl-1H-imidazol-2-yl)benzamide] results in increased expression of RIPK4 mRNA (PMID 27188386)
- [NOG protein co-treated with Panobinostat co-treated with the compound co-treated with 4-(5-benzo(1,3)dioxol-5-yl-4-pyridin-2-yl-1H-imidazol-2-yl)benzamide] results in increased expression of RND3 mRNA (PMID 27188386)
- [NOG protein co-treated with Panobinostat co-treated with the compound co-treated with 4-(5-benzo(1,3)dioxol-5-yl-4-pyridin-2-yl-1H-imidazol-2-yl)benzamide] results in increased expression of RNF144B mRNA (PMID 27188386)
- [NOG protein co-treated with Panobinostat co-treated with the compound co-treated with 4-(5-benzo(1,3)dioxol-5-yl-4-pyridin-2-yl-1H-imidazol-2-yl)benzamide] results in increased expression of RNF150 mRNA (PMID 27188386)
- [NOG protein co-treated with Panobinostat co-treated with the compound co-treated with 4-(5-benzo(1,3)dioxol-5-yl-4-pyridin-2-yl-1H-imidazol-2-yl)benzamide] results in increased expression of RNF217 mRNA (PMID 27188386)
- [NOG protein co-treated with Panobinostat co-treated with the compound co-treated with 4-(5-benzo(1,3)dioxol-5-yl-4-pyridin-2-yl-1H-imidazol-2-yl)benzamide] results in increased expression of RNF43 mRNA (PMID 27188386)
- [NOG protein co-treated with Panobinostat co-treated with the compound co-treated with 4-(5-benzo(1,3)dioxol-5-yl-4-pyridin-2-yl-1H-imidazol-2-yl)benzamide] results in increased expression of ROR1 mRNA (PMID 27188386)
- [NOG protein co-treated with Panobinostat co-treated with the compound co-treated with 4-(5-benzo(1,3)dioxol-5-yl-4-pyridin-2-yl-1H-imidazol-2-yl)benzamide] results in increased expression of RPP25 mRNA (PMID 27188386)
- [NOG protein co-treated with Panobinostat co-treated with the compound co-treated with 4-(5-benzo(1,3)dioxol-5-yl-4-pyridin-2-yl-1H-imidazol-2-yl)benzamide] results in increased expression of RPRML mRNA (PMID 27188386)
- [NOG protein co-treated with Panobinostat co-treated with the compound co-treated with 4-(5-benzo(1,3)dioxol-5-yl-4-pyridin-2-yl-1H-imidazol-2-yl)benzamide] results in increased expression of RPRM mRNA (PMID 27188386)
- [NOG protein co-treated with Panobinostat co-treated with the compound co-treated with 4-(5-benzo(1,3)dioxol-5-yl-4-pyridin-2-yl-1H-imidazol-2-yl)benzamide] results in increased expression of RREB1 mRNA (PMID 27188386)
- [NOG protein co-treated with Panobinostat co-treated with the compound co-treated with 4-(5-benzo(1,3)dioxol-5-yl-4-pyridin-2-yl-1H-imidazol-2-yl)benzamide] results in increased expression of RSPO3 mRNA (PMID 27188386)
- [NOG protein co-treated with Panobinostat co-treated with the compound co-treated with 4-(5-benzo(1,3)dioxol-5-yl-4-pyridin-2-yl-1H-imidazol-2-yl)benzamide] results in increased expression of RTP1 mRNA (PMID 27188386)
- [NOG protein co-treated with Panobinostat co-treated with the compound co-treated with 4-(5-benzo(1,3)dioxol-5-yl-4-pyridin-2-yl-1H-imidazol-2-yl)benzamide] results in increased expression of RUNX1T1 mRNA (PMID 27188386)
- [NOG protein co-treated with Panobinostat co-treated with the compound co-treated with 4-(5-benzo(1,3)dioxol-5-yl-4-pyridin-2-yl-1H-imidazol-2-yl)benzamide] results in increased expression of RUNX2 mRNA (PMID 27188386)
- [NOG protein co-treated with Panobinostat co-treated with the compound co-treated with 4-(5-benzo(1,3)dioxol-5-yl-4-pyridin-2-yl-1H-imidazol-2-yl)benzamide] results in increased expression of RUNX3 mRNA (PMID 27188386)
- [NOG protein co-treated with Panobinostat co-treated with the compound co-treated with 4-(5-benzo(1,3)dioxol-5-yl-4-pyridin-2-yl-1H-imidazol-2-yl)benzamide] results in increased expression of S100A10 mRNA (PMID 27188386)
- [NOG protein co-treated with Panobinostat co-treated with the compound co-treated with 4-(5-benzo(1,3)dioxol-5-yl-4-pyridin-2-yl-1H-imidazol-2-yl)benzamide] results in increased expression of S100A11 mRNA (PMID 27188386)
- [NOG protein co-treated with Panobinostat co-treated with the compound co-treated with 4-(5-benzo(1,3)dioxol-5-yl-4-pyridin-2-yl-1H-imidazol-2-yl)benzamide] results in increased expression of S100A4 mRNA (PMID 27188386)
- [NOG protein co-treated with Panobinostat co-treated with the compound co-treated with 4-(5-benzo(1,3)dioxol-5-yl-4-pyridin-2-yl-1H-imidazol-2-yl)benzamide] results in increased expression of S100A6 mRNA (PMID 27188386)
- [NOG protein co-treated with Panobinostat co-treated with the compound co-treated with 4-(5-benzo(1,3)dioxol-5-yl-4-pyridin-2-yl-1H-imidazol-2-yl)benzamide] results in increased expression of S100B mRNA (PMID 27188386)
- [NOG protein co-treated with Panobinostat co-treated with the compound co-treated with 4-(5-benzo(1,3)dioxol-5-yl-4-pyridin-2-yl-1H-imidazol-2-yl)benzamide] results in increased expression of S1PR5 mRNA (PMID 27188386)
- [NOG protein co-treated with Panobinostat co-treated with the compound co-treated with 4-(5-benzo(1,3)dioxol-5-yl-4-pyridin-2-yl-1H-imidazol-2-yl)benzamide] results in increased expression of SAT1 mRNA (PMID 27188386)
- [NOG protein co-treated with Panobinostat co-treated with the compound co-treated with 4-(5-benzo(1,3)dioxol-5-yl-4-pyridin-2-yl-1H-imidazol-2-yl)benzamide] results in increased expression of SCG3 mRNA (PMID 27188386)
- [NOG protein co-treated with Panobinostat co-treated with the compound co-treated with 4-(5-benzo(1,3)dioxol-5-yl-4-pyridin-2-yl-1H-imidazol-2-yl)benzamide] results in increased expression of SCGB3A2 mRNA (PMID 27188386)
- [NOG protein co-treated with Panobinostat co-treated with the compound co-treated with 4-(5-benzo(1,3)dioxol-5-yl-4-pyridin-2-yl-1H-imidazol-2-yl)benzamide] results in increased expression of SCGN mRNA (PMID 27188386)
- [NOG protein co-treated with Panobinostat co-treated with the compound co-treated with 4-(5-benzo(1,3)dioxol-5-yl-4-pyridin-2-yl-1H-imidazol-2-yl)benzamide] results in increased expression of SCML1 mRNA (PMID 27188386)
- [NOG protein co-treated with Panobinostat co-treated with the compound co-treated with 4-(5-benzo(1,3)dioxol-5-yl-4-pyridin-2-yl-1H-imidazol-2-yl)benzamide] results in increased expression of SCN4B mRNA (PMID 27188386)
- [NOG protein co-treated with Panobinostat co-treated with the compound co-treated with 4-(5-benzo(1,3)dioxol-5-yl-4-pyridin-2-yl-1H-imidazol-2-yl)benzamide] results in increased expression of SCNN1A mRNA (PMID 27188386)
- [NOG protein co-treated with Panobinostat co-treated with the compound co-treated with 4-(5-benzo(1,3)dioxol-5-yl-4-pyridin-2-yl-1H-imidazol-2-yl)benzamide] results in increased expression of SCNN1G mRNA (PMID 27188386)
- [NOG protein co-treated with Panobinostat co-treated with the compound co-treated with 4-(5-benzo(1,3)dioxol-5-yl-4-pyridin-2-yl-1H-imidazol-2-yl)benzamide] results in increased expression of SCRG1 mRNA (PMID 27188386)
- [NOG protein co-treated with Panobinostat co-treated with the compound co-treated with 4-(5-benzo(1,3)dioxol-5-yl-4-pyridin-2-yl-1H-imidazol-2-yl)benzamide] results in increased expression of SDC4 mRNA (PMID 27188386)
- [NOG protein co-treated with Panobinostat co-treated with the compound co-treated with 4-(5-benzo(1,3)dioxol-5-yl-4-pyridin-2-yl-1H-imidazol-2-yl)benzamide] results in increased expression of SEC24D mRNA (PMID 27188386)
- [NOG protein co-treated with Panobinostat co-treated with the compound co-treated with 4-(5-benzo(1,3)dioxol-5-yl-4-pyridin-2-yl-1H-imidazol-2-yl)benzamide] results in increased expression of SELENOI mRNA (PMID 27188386)
- [NOG protein co-treated with Panobinostat co-treated with the compound co-treated with 4-(5-benzo(1,3)dioxol-5-yl-4-pyridin-2-yl-1H-imidazol-2-yl)benzamide] results in increased expression of SELENOP mRNA (PMID 27188386)
- [NOG protein co-treated with Panobinostat co-treated with the compound co-treated with 4-(5-benzo(1,3)dioxol-5-yl-4-pyridin-2-yl-1H-imidazol-2-yl)benzamide] results in increased expression of SEMA3C mRNA (PMID 27188386)
- [NOG protein co-treated with Panobinostat co-treated with the compound co-treated with 4-(5-benzo(1,3)dioxol-5-yl-4-pyridin-2-yl-1H-imidazol-2-yl)benzamide] results in increased expression of SEMA3E mRNA (PMID 27188386)
- [NOG protein co-treated with Panobinostat co-treated with the compound co-treated with 4-(5-benzo(1,3)dioxol-5-yl-4-pyridin-2-yl-1H-imidazol-2-yl)benzamide] results in increased expression of SEPTIN6 mRNA (PMID 27188386)
- [NOG protein co-treated with Panobinostat co-treated with the compound co-treated with 4-(5-benzo(1,3)dioxol-5-yl-4-pyridin-2-yl-1H-imidazol-2-yl)benzamide] results in increased expression of SERPINB9 mRNA (PMID 27188386)
- [NOG protein co-treated with Panobinostat co-treated with the compound co-treated with 4-(5-benzo(1,3)dioxol-5-yl-4-pyridin-2-yl-1H-imidazol-2-yl)benzamide] results in increased expression of SEZ6 mRNA (PMID 27188386)
- [NOG protein co-treated with Panobinostat co-treated with the compound co-treated with 4-(5-benzo(1,3)dioxol-5-yl-4-pyridin-2-yl-1H-imidazol-2-yl)benzamide] results in increased expression of SFMBT2 mRNA (PMID 27188386)
- [NOG protein co-treated with Panobinostat co-treated with the compound co-treated with 4-(5-benzo(1,3)dioxol-5-yl-4-pyridin-2-yl-1H-imidazol-2-yl)benzamide] results in increased expression of SFN mRNA (PMID 27188386)
- [NOG protein co-treated with Panobinostat co-treated with the compound co-treated with 4-(5-benzo(1,3)dioxol-5-yl-4-pyridin-2-yl-1H-imidazol-2-yl)benzamide] results in increased expression of SGK3 mRNA (PMID 27188386)
- [NOG protein co-treated with Panobinostat co-treated with the compound co-treated with 4-(5-benzo(1,3)dioxol-5-yl-4-pyridin-2-yl-1H-imidazol-2-yl)benzamide] results in increased expression of SGPP1 mRNA (PMID 27188386)
- [NOG protein co-treated with Panobinostat co-treated with the compound co-treated with 4-(5-benzo(1,3)dioxol-5-yl-4-pyridin-2-yl-1H-imidazol-2-yl)benzamide] results in increased expression of SGPP2 mRNA (PMID 27188386)
- [NOG protein co-treated with Panobinostat co-treated with the compound co-treated with 4-(5-benzo(1,3)dioxol-5-yl-4-pyridin-2-yl-1H-imidazol-2-yl)benzamide] results in increased expression of SH3KBP1 mRNA (PMID 27188386)
- [NOG protein co-treated with Panobinostat co-treated with the compound co-treated with 4-(5-benzo(1,3)dioxol-5-yl-4-pyridin-2-yl-1H-imidazol-2-yl)benzamide] results in increased expression of SHB mRNA (PMID 27188386)
- [NOG protein co-treated with Panobinostat co-treated with the compound co-treated with 4-(5-benzo(1,3)dioxol-5-yl-4-pyridin-2-yl-1H-imidazol-2-yl)benzamide] results in increased expression of SIK1 mRNA (PMID 27188386)
- [NOG protein co-treated with Panobinostat co-treated with the compound co-treated with 4-(5-benzo(1,3)dioxol-5-yl-4-pyridin-2-yl-1H-imidazol-2-yl)benzamide] results in increased expression of SIX1 mRNA (PMID 27188386)
- [NOG protein co-treated with Panobinostat co-treated with the compound co-treated with 4-(5-benzo(1,3)dioxol-5-yl-4-pyridin-2-yl-1H-imidazol-2-yl)benzamide] results in increased expression of SKAP2 mRNA (PMID 27188386)
- [NOG protein co-treated with Panobinostat co-treated with the compound co-treated with 4-(5-benzo(1,3)dioxol-5-yl-4-pyridin-2-yl-1H-imidazol-2-yl)benzamide] results in increased expression of SLC16A1 mRNA (PMID 27188386)
- [NOG protein co-treated with Panobinostat co-treated with the compound co-treated with 4-(5-benzo(1,3)dioxol-5-yl-4-pyridin-2-yl-1H-imidazol-2-yl)benzamide] results in increased expression of SLC16A4 mRNA (PMID 27188386)
- [NOG protein co-treated with Panobinostat co-treated with the compound co-treated with 4-(5-benzo(1,3)dioxol-5-yl-4-pyridin-2-yl-1H-imidazol-2-yl)benzamide] results in increased expression of SLC18B1 mRNA (PMID 27188386)
- [NOG protein co-treated with Panobinostat co-treated with the compound co-treated with 4-(5-benzo(1,3)dioxol-5-yl-4-pyridin-2-yl-1H-imidazol-2-yl)benzamide] results in increased expression of SLC19A3 mRNA (PMID 27188386)
- [NOG protein co-treated with Panobinostat co-treated with the compound co-treated with 4-(5-benzo(1,3)dioxol-5-yl-4-pyridin-2-yl-1H-imidazol-2-yl)benzamide] results in increased expression of SLC1A3 mRNA (PMID 27188386)
- [NOG protein co-treated with Panobinostat co-treated with the compound co-treated with 4-(5-benzo(1,3)dioxol-5-yl-4-pyridin-2-yl-1H-imidazol-2-yl)benzamide] results in increased expression of SLC24A3 mRNA (PMID 27188386)
- [NOG protein co-treated with Panobinostat co-treated with the compound co-treated with 4-(5-benzo(1,3)dioxol-5-yl-4-pyridin-2-yl-1H-imidazol-2-yl)benzamide] results in increased expression of SLC25A12 mRNA (PMID 27188386)
- [NOG protein co-treated with Panobinostat co-treated with the compound co-treated with 4-(5-benzo(1,3)dioxol-5-yl-4-pyridin-2-yl-1H-imidazol-2-yl)benzamide] results in increased expression of SLC25A16 mRNA (PMID 27188386)
- [NOG protein co-treated with Panobinostat co-treated with the compound co-treated with 4-(5-benzo(1,3)dioxol-5-yl-4-pyridin-2-yl-1H-imidazol-2-yl)benzamide] results in increased expression of SLC2A3 mRNA (PMID 27188386)
- [NOG protein co-treated with Panobinostat co-treated with the compound co-treated with 4-(5-benzo(1,3)dioxol-5-yl-4-pyridin-2-yl-1H-imidazol-2-yl)benzamide] results in increased expression of SLC35D3 mRNA (PMID 27188386)
- [NOG protein co-treated with Panobinostat co-treated with the compound co-treated with 4-(5-benzo(1,3)dioxol-5-yl-4-pyridin-2-yl-1H-imidazol-2-yl)benzamide] results in increased expression of SLC35F2 mRNA (PMID 27188386)
- [NOG protein co-treated with Panobinostat co-treated with the compound co-treated with 4-(5-benzo(1,3)dioxol-5-yl-4-pyridin-2-yl-1H-imidazol-2-yl)benzamide] results in increased expression of SLC35G2 mRNA (PMID 27188386)
- [NOG protein co-treated with Panobinostat co-treated with the compound co-treated with 4-(5-benzo(1,3)dioxol-5-yl-4-pyridin-2-yl-1H-imidazol-2-yl)benzamide] results in increased expression of SLC38A6 mRNA (PMID 27188386)
- [NOG protein co-treated with Panobinostat co-treated with the compound co-treated with 4-(5-benzo(1,3)dioxol-5-yl-4-pyridin-2-yl-1H-imidazol-2-yl)benzamide] results in increased expression of SLC39A8 mRNA (PMID 27188386)
- [NOG protein co-treated with Panobinostat co-treated with the compound co-treated with 4-(5-benzo(1,3)dioxol-5-yl-4-pyridin-2-yl-1H-imidazol-2-yl)benzamide] results in increased expression of SLC40A1 mRNA (PMID 27188386)
- [NOG protein co-treated with Panobinostat co-treated with the compound co-treated with 4-(5-benzo(1,3)dioxol-5-yl-4-pyridin-2-yl-1H-imidazol-2-yl)benzamide] results in increased expression of SLC43A1 mRNA (PMID 27188386)
- [NOG protein co-treated with Panobinostat co-treated with the compound co-treated with 4-(5-benzo(1,3)dioxol-5-yl-4-pyridin-2-yl-1H-imidazol-2-yl)benzamide] results in increased expression of SLC52A3 mRNA (PMID 27188386)
- [NOG protein co-treated with Panobinostat co-treated with the compound co-treated with 4-(5-benzo(1,3)dioxol-5-yl-4-pyridin-2-yl-1H-imidazol-2-yl)benzamide] results in increased expression of SLC7A10 mRNA (PMID 27188386)
- [NOG protein co-treated with Panobinostat co-treated with the compound co-treated with 4-(5-benzo(1,3)dioxol-5-yl-4-pyridin-2-yl-1H-imidazol-2-yl)benzamide] results in increased expression of SLC7A11 mRNA (PMID 27188386)
- [NOG protein co-treated with Panobinostat co-treated with the compound co-treated with 4-(5-benzo(1,3)dioxol-5-yl-4-pyridin-2-yl-1H-imidazol-2-yl)benzamide] results in increased expression of SLC7A5 mRNA (PMID 27188386)
- [NOG protein co-treated with Panobinostat co-treated with the compound co-treated with 4-(5-benzo(1,3)dioxol-5-yl-4-pyridin-2-yl-1H-imidazol-2-yl)benzamide] results in increased expression of SLCO4C1 mRNA (PMID 27188386)
- [NOG protein co-treated with Panobinostat co-treated with the compound co-treated with 4-(5-benzo(1,3)dioxol-5-yl-4-pyridin-2-yl-1H-imidazol-2-yl)benzamide] results in increased expression of SLFN5 mRNA (PMID 27188386)
- [NOG protein co-treated with Panobinostat co-treated with the compound co-treated with 4-(5-benzo(1,3)dioxol-5-yl-4-pyridin-2-yl-1H-imidazol-2-yl)benzamide] results in increased expression of SLIT1 mRNA (PMID 27188386)
- [NOG protein co-treated with Panobinostat co-treated with the compound co-treated with 4-(5-benzo(1,3)dioxol-5-yl-4-pyridin-2-yl-1H-imidazol-2-yl)benzamide] results in increased expression of SLIT2 mRNA (PMID 27188386)
- [NOG protein co-treated with Panobinostat co-treated with the compound co-treated with 4-(5-benzo(1,3)dioxol-5-yl-4-pyridin-2-yl-1H-imidazol-2-yl)benzamide] results in increased expression of SLIT3 mRNA (PMID 27188386)
- [NOG protein co-treated with Panobinostat co-treated with the compound co-treated with 4-(5-benzo(1,3)dioxol-5-yl-4-pyridin-2-yl-1H-imidazol-2-yl)benzamide] results in increased expression of SLITRK6 mRNA (PMID 27188386)
- [NOG protein co-treated with Panobinostat co-treated with the compound co-treated with 4-(5-benzo(1,3)dioxol-5-yl-4-pyridin-2-yl-1H-imidazol-2-yl)benzamide] results in increased expression of SMARCA2 mRNA (PMID 27188386)
- [NOG protein co-treated with Panobinostat co-treated with the compound co-treated with 4-(5-benzo(1,3)dioxol-5-yl-4-pyridin-2-yl-1H-imidazol-2-yl)benzamide] results in increased expression of SMOC2 mRNA (PMID 27188386)
- [NOG protein co-treated with Panobinostat co-treated with the compound co-treated with 4-(5-benzo(1,3)dioxol-5-yl-4-pyridin-2-yl-1H-imidazol-2-yl)benzamide] results in increased expression of SMPDL3A mRNA (PMID 27188386)
- [NOG protein co-treated with Panobinostat co-treated with the compound co-treated with 4-(5-benzo(1,3)dioxol-5-yl-4-pyridin-2-yl-1H-imidazol-2-yl)benzamide] results in increased expression of SMYD2 mRNA (PMID 27188386)
- [NOG protein co-treated with Panobinostat co-treated with the compound co-treated with 4-(5-benzo(1,3)dioxol-5-yl-4-pyridin-2-yl-1H-imidazol-2-yl)benzamide] results in increased expression of SNAI2 mRNA (PMID 27188386)
- [NOG protein co-treated with Panobinostat co-treated with the compound co-treated with 4-(5-benzo(1,3)dioxol-5-yl-4-pyridin-2-yl-1H-imidazol-2-yl)benzamide] results in increased expression of SNAP25 mRNA (PMID 27188386)
- [NOG protein co-treated with Panobinostat co-treated with the compound co-treated with 4-(5-benzo(1,3)dioxol-5-yl-4-pyridin-2-yl-1H-imidazol-2-yl)benzamide] results in increased expression of SOCS1 mRNA (PMID 27188386)
- [NOG protein co-treated with Panobinostat co-treated with the compound co-treated with 4-(5-benzo(1,3)dioxol-5-yl-4-pyridin-2-yl-1H-imidazol-2-yl)benzamide] results in increased expression of SOCS2 mRNA (PMID 27188386)
- [NOG protein co-treated with Panobinostat co-treated with the compound co-treated with 4-(5-benzo(1,3)dioxol-5-yl-4-pyridin-2-yl-1H-imidazol-2-yl)benzamide] results in increased expression of SOST mRNA (PMID 27188386)
- [NOG protein co-treated with Panobinostat co-treated with the compound co-treated with 4-(5-benzo(1,3)dioxol-5-yl-4-pyridin-2-yl-1H-imidazol-2-yl)benzamide] results in increased expression of SOX10 mRNA (PMID 27188386)
- [NOG protein co-treated with Panobinostat co-treated with the compound co-treated with 4-(5-benzo(1,3)dioxol-5-yl-4-pyridin-2-yl-1H-imidazol-2-yl)benzamide] results in increased expression of SOX8 mRNA (PMID 27188386)
- [NOG protein co-treated with Panobinostat co-treated with the compound co-treated with 4-(5-benzo(1,3)dioxol-5-yl-4-pyridin-2-yl-1H-imidazol-2-yl)benzamide] results in increased expression of SOX9 mRNA (PMID 27188386)
- [NOG protein co-treated with Panobinostat co-treated with the compound co-treated with 4-(5-benzo(1,3)dioxol-5-yl-4-pyridin-2-yl-1H-imidazol-2-yl)benzamide] results in increased expression of SP140L mRNA (PMID 27188386)
- [NOG protein co-treated with Panobinostat co-treated with the compound co-treated with 4-(5-benzo(1,3)dioxol-5-yl-4-pyridin-2-yl-1H-imidazol-2-yl)benzamide] results in increased expression of SP5 mRNA (PMID 27188386)
- [NOG protein co-treated with Panobinostat co-treated with the compound co-treated with 4-(5-benzo(1,3)dioxol-5-yl-4-pyridin-2-yl-1H-imidazol-2-yl)benzamide] results in increased expression of SP6 mRNA (PMID 27188386)
- [NOG protein co-treated with Panobinostat co-treated with the compound co-treated with 4-(5-benzo(1,3)dioxol-5-yl-4-pyridin-2-yl-1H-imidazol-2-yl)benzamide] results in increased expression of SPAG1 mRNA (PMID 27188386)
- [NOG protein co-treated with Panobinostat co-treated with the compound co-treated with 4-(5-benzo(1,3)dioxol-5-yl-4-pyridin-2-yl-1H-imidazol-2-yl)benzamide] results in increased expression of SPHK1 mRNA (PMID 27188386)
- [NOG protein co-treated with Panobinostat co-treated with the compound co-treated with 4-(5-benzo(1,3)dioxol-5-yl-4-pyridin-2-yl-1H-imidazol-2-yl)benzamide] results in increased expression of SPINK1 mRNA (PMID 27188386)
- [NOG protein co-treated with Panobinostat co-treated with the compound co-treated with 4-(5-benzo(1,3)dioxol-5-yl-4-pyridin-2-yl-1H-imidazol-2-yl)benzamide] results in increased expression of SPINK2 mRNA (PMID 27188386)
- [NOG protein co-treated with Panobinostat co-treated with the compound co-treated with 4-(5-benzo(1,3)dioxol-5-yl-4-pyridin-2-yl-1H-imidazol-2-yl)benzamide] results in increased expression of SPP1 mRNA (PMID 27188386)

Compound: dorsomorphin (MeSH C516138)
